Organism: Homo sapiens
Source: UbiBrowser, known E3 ligase substrates

Substrates (2):
- FOS (Fos proto-oncogene, AP-1 transcription factor subunit): PMID 26725323
- H2AC20 (H2A clustered histone 20): PMID 24658274

E3 family: SINGLE_OTHER
E3 ubiquitin ligase: KDM2B (lysine demethylase 2B)
